Curated chemical-gene interactions, Comparative Toxicogenomics Database
Organism: Cavia

Interactions in context:
- the compound binds to and results in decreased activity of ADRB1 protein (PMID 12021574)
- the compound binds to and results in decreased activity of ADRB2 protein (PMID 12021574)

Compound: Labetalol (MeSH D007741)
